A drug

Properties
* Formula: (C25H28NO4S)2. Mg
* Exact mass: 900.3329
* Mol weight: 901.43

Efficacy
* Peroxisome proliferator-activated receptor (PPAR) agonist

Targets
* NR1C (PPAR)

Pathways of the targets
* PPAR signaling pathway (hsa03320)
* Adipocytokine signaling pathway (hsa04920)
* Non-alcoholic fatty liver disease (hsa04932)

The drug described above: Saroglitazar magnesium (USAN)
KEGG drug D13045

Classification
* Target-based classification of drugs > Nuclear receptors > Thyroid hormone like receptors > Peroxisome proliferator-activated receptor (PPAR) > NR1C (PPAR)

Comment
* Treatment of primary biliary cholangitis, non-alcoholic steatohepatitis and nonalcoholic fatty liver disease in women with polycystic ovary syndrome
* Chemical structure group: DG03333

Cross-references
* CAS: 1639792-20-3
* PubChem: 505917318
